microRNA: hsa-miR-3173-3p
Species: Homo sapiens
Database: miRTarBase
Content: experimentally tested microRNA to target interactions; genes are those of the organism named

Weak evidence from HITS-CLIP, PMID 19536157 (1):
BSDC1

Weak evidence from HITS-CLIP, PMID 23313552 (7):
- CGAS (cyclic GMP-AMP synthase)
- ERN1 (endoplasmic reticulum to nucleus signaling 1)
- FPR1 (formyl peptide receptor 1)
- GPKOW (G-patch domain and KOW motifs)
- ITGA3 (integrin subunit alpha 3)
- RUFY2 (RUN and FYVE domain containing 2)
- TEX261 (testis expressed 261)

Weak evidence from HITS-CLIP, PMID 23706177 (1):
ZNF578

Weak evidence from HITS-CLIP, PMID 23824327 (7):
MARCHF6 NCKIPSD NEK9 TMEM109 TP63 XKR4 ZSCAN22

Weak evidence from HITS-CLIP, PMID 27418678 (1):
EP300

Weak evidence from PAR-CLIP, PMID 20371350 (10):
- SET (SET nuclear proto-oncogene)
- GTF3C4 (general transcription factor IIIC subunit 4)
- MARS2 (methionyl-tRNA synthetase 2, mitochondrial)
- UNC119B (unc-119 lipid binding chaperone B)
- CACNG7 (calcium voltage-gated channel auxiliary subunit gamma 7)
- EIF4EBP1 (eukaryotic translation initiation factor 4E binding protein 1)
- EN2 (engrailed homeobox 2)
- TCHHL1 (trichohyalin like 1)
- SMDT1 (single-pass membrane protein with aspartate rich tail 1)
- SSPN (sarcospan)

Weak evidence from PAR-CLIP, PMID 21572407 (8):
- ANAPC13 (anaphase promoting complex subunit 13)
- CCND2 (cyclin D2)
- CDCA4 (cell division cycle associated 4)
- COCH (cochlin)
- GRB2 (growth factor receptor bound protein 2)
- NUFIP2 (nuclear FMR1 interacting protein 2)
- SCD (stearoyl-CoA desaturase)
- TNPO1 (transportin 1)

Weak evidence from PAR-CLIP, PMID 22012620 (3):
- ANXA11 (annexin A11)
- CSNK2A1 (casein kinase 2 alpha 1)
- CD2AP (CD2 associated protein)

Weak evidence from PAR-CLIP, PMID 22100165 (5):
BCL2L13, FAM168A, MUCL3, RPS15A, TPD52L1

Weak evidence from PAR-CLIP, PMID 22291592 (3):
- PPP1R1C (protein phosphatase 1 regulatory inhibitor subunit 1C)
- SPRY1 (sprouty RTK signaling antagonist 1)
- TMEM231 (transmembrane protein 231)

Weak evidence from PAR-CLIP, PMID 23446348 (8):
- ARHGAP42 (Rho GTPase activating protein 42)
- ARPP19 (cAMP regulated phosphoprotein 19)
- CDC14B (cell division cycle 14B)
- MECP2 (methyl-CpG binding protein 2)
- NPM1 (nucleophosmin 1)
- RPL35A (ribosomal protein L35a)
- STEAP3 (STEAP3 metalloreductase)
- TMEM192 (transmembrane protein 192)

Weak evidence from PAR-CLIP, PMID 23592263 (54):
- ZNF460 (zinc finger protein 460)
- CDC42SE1 (CDC42 small effector 1)
- NOVA2 (NOVA alternative splicing regulator 2)
- YWHAE (tyrosine 3-monooxygenase/tryptophan 5-monooxygenase activation protein epsilon)
- B4GALT1 (beta-1,4-galactosyltransferase 1)
- ZNF444 (zinc finger protein 444)
- ITM2C (integral membrane protein 2C)
- PLA2G2F (phospholipase A2 group IIF)
- JUND (JunD proto-oncogene, AP-1 transcription factor subunit)
- TPM3 (tropomyosin 3)
- SPOPL (speckle type BTB/POZ protein like)
- TRMT9B (tRNA methyltransferase 9B (putative))
- HHIP (hedgehog interacting protein)
- GBA2 (glucosylceramidase beta 2)
- NDUFA11 (NADH:ubiquinone oxidoreductase subunit A11)
- TOB2 (transducer of ERBB2, 2)
- LENG8 (leukocyte receptor cluster member 8)
- GATAD2B (GATA zinc finger domain containing 2B)
- EIF4EBP2 (eukaryotic translation initiation factor 4E binding protein 2)
- PACS2 (phosphofurin acidic cluster sorting protein 2)
- ABL1 (ABL proto-oncogene 1, non-receptor tyrosine kinase)
- KLHDC3 (kelch domain containing 3)
- IGF2 (insulin like growth factor 2)
- HRK (harakiri, BCL2 interacting protein)
- NXN (nucleoredoxin)
- CAVIN1 (caveolae associated protein 1)
- SESN2 (sestrin 2)
- DDX6 (DEAD-box helicase 6)
- SLC7A5 (solute carrier family 7 member 5)
- TJP3 (tight junction protein 3)
- RXRB (retinoid X receptor beta)
- G3BP1 (G3BP stress granule assembly factor 1)
- GJB1 (gap junction protein beta 1)
- MRRF (mitochondrial ribosome recycling factor)
- HMGXB3 (HMG-box containing 3)
- ASTN2 (astrotactin 2)
- DDX11 (DEAD/H-box helicase 11)
- UBE2G1 (ubiquitin conjugating enzyme E2 G1)
- TMED5 (transmembrane p24 trafficking protein 5)
- SORCS2 (sortilin related VPS10 domain containing receptor 2)
- NDUFA5 (NADH:ubiquinone oxidoreductase subunit A5)
- ASXL3 (ASXL transcriptional regulator 3)
- GATA6 (GATA binding protein 6)
- WEE1 (WEE1 G2 checkpoint kinase)
- PATL1 (PAT1 homolog 1, processing body mRNA decay factor)
- NACC2 (NACC family member 2)
- IFNLR1 (interferon lambda receptor 1)
- ARID1A (AT-rich interaction domain 1A)
- SDK1 (sidekick cell adhesion molecule 1)
- CD207 (CD207 molecule)
- WRN (WRN RecQ like helicase)
- PPP1R11 (protein phosphatase 1 regulatory inhibitor subunit 11)
- BTG2 (BTG anti-proliferation factor 2)
- RAB7A (RAB7A, member RAS oncogene family)

Weak evidence from PAR-CLIP, PMID 24398324 (2):
- CHD4 (chromodomain helicase DNA binding protein 4)
- CHRDL1 (chordin like 1)

Weak evidence from PAR-CLIP, PMID 26701625 (19):
AKT1S1, B4GALT2, CAPN1, CERS2, EIF5A2, KRT80, LINC01556, MARCKSL1, MEF2D, MIDN, N4BP1, PYCR1, RBM23, SACK1H, SBNO1, SPRY4, TPD52L2, UBR4, WASF2

Weak evidence from PAR-CLIP, PMID 27292025 (6):
- FOXA1 (forkhead box A1)
- SPON2 (spondin 2)
- RHOF (ras homolog family member F, filopodia associated)
- PSENEN (presenilin enhancer, gamma-secretase subunit)
- LIN54 (lin-54 DREAM MuvB core complex component)
- KPNA4 (karyopherin subunit alpha 4)
